Poln (MGI:MGI:2675617)
GO-CAM causal activity model. Organism: Mus musculus.

Annotated activities:
- Poln has DNA-directed DNA polymerase activity [sequence orthology: PMID 12794064]
- Poln acts causally upstream of or within DNA-templated DNA replication [sequence orthology: PMID 12794064]
Other statements:
- Poln (located in nucleus) [sequence orthology: PMID 12794064]